Caption: In the absence of JA-Ile, JAZ repressors are stable and interact with MYC2, MYC3 and MYC4 as well as bHLH003, bHLH013 and bHLH017. JAZs are part of a repression complex that comprises NINJA and TOPLESS (not shown). Upon a stimulus, hormone is perceived by the COI1/JAZ co-receptor and JAZ proteins are targeted for degradation by the proteasome. Once released from JAZ, MYC2, MYC3 and MYC4 will activate transcription, whereas bHLH003, bHLH013 and bHLH017 will repress it. Both sets of proteins (MYCs and bHLHs) compete for the G-box and, therefore, the output response will depend on the balance of activity between these two sets of TFs. Moreover, bHLH017 expression is activated by MYC2, therefore increasing the effective repressor over time and further contributing to reduce transcriptional activation.
Paper: bHLH003, bHLH013 and bHLH017 Are New Targets of JAZ Repressors Negatively Regulating JA Responses. Sandra Fonseca, et al. PLoS One. 2014;9(1):e86182. PMC3900477, F9
Pathway figure: bHLH003, bHLH013 and bHLH017 Are New Targets of JAZ Repressors Negatively Regulating JA Responses
